# SLC6A3 mutation
KEGG variant 6531v1, Homo sapiens
Type: Loss of function
Gene: SLC6A3  sodium-dependent dopamine transporter

## Variations
mutations; OmimVar: 126455

## Networks
Dopamine and serotonin metabolism (nt06028)
Neuroactive ligand signaling (nt06544)

## Diseases
Infantile-onset parkinsonism-dystonia (H02676)

## References
Kurian MA et al. Homozygous loss-of-function mutations in the gene encoding the dopamine transporter are associated with infantile parkinsonism-dystonia. J Clin Invest 119:1595-603 (2009) PMID:19478460
